YAP5 (SGD:S000001457)
Organism: Saccharomyces cerevisiae S288C
Type: Gene Ontology causal activity model

Annotated activities:
- YAP5 has DNA-binding transcription factor activity, RNA polymerase II-specific [PMID 18287073]
- YAP5 acts in positive regulation of transcription by RNA polymerase II [PMID 9372930]
- YAP5 acts in negative regulation of transcription by RNA polymerase II [PMID 18287073]
- YAP5 acts in positive regulation of transcription by RNA polymerase II (part of cellular response to iron ion) [PMID 18070921]
Other statements:
- YAP5 (located in chromatin) [PMID 12464632]
- YAP5 (located in nucleus) [PMID 18070921]